L-lysine biosynthesis via DAP pathway in Wolinella succinogenes (strain ATCC 29543 / DSM 1740 / CCUG 13145 / JCM 31913 / LMG 7466 / NCTC 11488 / FDC 602W) (Vibrio succinogenes)

Class: Amino-acid biosynthesis

Sub-pathway: (S)-tetrahydrodipicolinate from L-aspartate
Step 3 of 4: 4-hydroxy-tetrahydrodipicolinate synthase, gene dapA (WS2221), UniProt Q7M7L6, EC 4.3.3.7
  L-aspartate 4-semialdehyde + pyruvate = (2S,4S)-4-hydroxy-2,3,4,5-tetrahydrodipicolinate + H2O + H(+) [RHEA:34171]
  Location: Cytoplasm
  Function: Catalyzes the condensation of (S)-aspartate-beta-semialdehyde [(S)-ASA] and pyruvate to 4-hydroxy-tetrahydrodipicolinate (HTPA).
  Evidence for the pathway: by sequence model
Step 4 of 4: 4-hydroxy-tetrahydrodipicolinate reductase, gene dapB (WS0455), UniProt Q7MA63, EC 1.17.1.8
  (S)-2,3,4,5-tetrahydrodipicolinate + NAD(+) + H2O = (2S,4S)-4-hydroxy-2,3,4,5-tetrahydrodipicolinate + NADH + H(+) [RHEA:35323]
  (S)-2,3,4,5-tetrahydrodipicolinate + NADP(+) + H2O = (2S,4S)-4-hydroxy-2,3,4,5-tetrahydrodipicolinate + NADPH + H(+) [RHEA:35331]
  Location: Cytoplasm
  Evidence for the pathway: by sequence model

Sub-pathway: LL-2,6-diaminopimelate from (S)-tetrahydrodipicolinate (succinylase route)
Step 3 of 3: Succinyl-diaminopimelate desuccinylase, gene dapE (WS0588), UniProt Q7MSC2, EC 3.5.1.18
  N-succinyl-(2S,6S)-2,6-diaminopimelate + H2O = (2S,6S)-2,6-diaminopimelate + succinate [RHEA:22608]
  Cofactors: Zn(2+), Co(2+)
  Function: Catalyzes the hydrolysis of N-succinyl-L,L-diaminopimelic acid (SDAP), forming succinate and LL-2,6-diaminopimelate (DAP), an intermediate involved in the bacterial biosynthesis of lysine and meso-diaminopimelic acid, an essential component of bacterial cell walls.
  Evidence for the pathway: by sequence model
